Yohimbine
Canis lupus familiaris, Comparative Toxicogenomics Database, MeSH D015016

Interactions in context:
- Yohimbine inhibits the reaction [Clonidine results in increased activity of PIK3CG protein] (PMID 15958164)
- Yohimbine inhibits the reaction [[Clonidine results in increased activity of PIK3CG protein] which results in increased chemical synthesis of phosphatidylinositol 3-phosphate] (PMID 15958164)
- Yohimbine inhibits the reaction [Clonidine results in increased phosphorylation of PRKCZ protein] (PMID 15958164)

Effects on cell and tissue processes:
- Yohimbine inhibits the reaction [Clonidine results in increased activation of protein kinase B activity], in Mesenteric Veins, Muscle, Smooth, Vascular (PMID 15958164)
- Hexamethonium inhibits the reaction [Yohimbine results in increased cardiac muscle contraction], in Myocardium (PMID 1675573)
- Propranolol inhibits the reaction [Yohimbine results in increased cardiac muscle contraction], in Myocardium (PMID 1675573)
- Yohimbine results in increased cardiac muscle contraction, in Myocardium (PMID 1675573)
- Yohimbine affects the reaction [Brimonidine Tartrate results in decreased glomerular filtration], in Kidney (PMID 17195055)
- Yohimbine inhibits the reaction [[Clonidine results in increased regulation of vascular associated smooth muscle cell membrane depolarization] which results in increased positive regulation of membrane depolarization], in Mesenteric Veins, Muscle, Smooth, Vascular (PMID 15958164)
- Yohimbine inhibits the reaction [[Norepinephrine results in increased regulation of vascular associated smooth muscle cell membrane depolarization] which results in increased positive regulation of membrane depolarization], in Mesenteric Veins, Muscle, Smooth, Vascular (PMID 15958164)
- [Yohimbine results in decreased regulation of vascular associated smooth muscle cell membrane depolarization] which results in decreased positive regulation of membrane depolarization, in Mesenteric Veins, Muscle, Smooth, Vascular (PMID 15958164)
- Yohimbine inhibits the reaction [Clonidine results in decreased positive regulation of urine volume], in Urinary Tract (PMID 6285086)
- Yohimbine inhibits the reaction [Clonidine results in increased positive regulation of vascular associated smooth muscle contraction], in Mesenteric Veins (PMID 15958164)
- Yohimbine inhibits the reaction [Norepinephrine results in increased positive regulation of vascular associated smooth muscle contraction], in Mesenteric Veins (PMID 15958164)
- Atropine promotes the reaction [Yohimbine promotes the reaction [Cocaine results in increased regulation of blood pressure]], in Cardiovascular System (PMID 2913288)
- [Sulpiride co-treated with Yohimbine] inhibits the reaction [Pergolide results in decreased regulation of blood pressure], in Blood Vessels (PMID 2934543)
- Yohimbine affects regulation of blood pressure, in Cardiovascular System (PMID 1675573)
- Yohimbine inhibits the reaction [Brimonidine Tartrate affects regulation of blood pressure], in Cardiovascular System (PMID 17195055)
- Yohimbine inhibits the reaction [Dopamine results in increased regulation of blood pressure], in Blood Vessels (PMID 2858584)
- Yohimbine promotes the reaction [Atropine promotes the reaction [Cocaine results in increased regulation of blood pressure]], in Cardiovascular System (PMID 2913288)
- Yohimbine promotes the reaction [Cocaine results in increased regulation of blood pressure], in Cardiovascular System (PMID 2913288)
- [Cocaine co-treated with Yohimbine co-treated with Atropine] results in increased regulation of heart rate, in Cardiovascular System (PMID 2913288)
- Yohimbine inhibits the reaction [Brimonidine Tartrate results in decreased regulation of heart rate], in Cardiovascular System (PMID 17195055)
- Yohimbine inhibits the reaction [Clonidine results in increased regulation of vascular associated smooth muscle cell membrane depolarization], in Mesenteric Veins, Muscle, Smooth, Vascular (PMID 15958164)
- Yohimbine inhibits the reaction [Norepinephrine results in increased regulation of vascular associated smooth muscle cell membrane depolarization], in Mesenteric Veins, Muscle, Smooth, Vascular (PMID 15958164)
- Yohimbine results in decreased regulation of vascular associated smooth muscle cell membrane depolarization, in Mesenteric Veins, Muscle, Smooth, Vascular (PMID 15958164)
- Yohimbine inhibits the reaction [Brimonidine Tartrate results in increased renal sodium excretion], in Kidney (PMID 17195055)
- Yohimbine inhibits the reaction [azepexole results in increased vasoconstriction], in Coronary Vessels (PMID 2450258)
- Yohimbine inhibits the reaction [Epinephrine results in increased vasoconstriction], in Coronary Vessels (PMID 2450258)
- Yohimbine inhibits the reaction [Norepinephrine results in increased vasoconstriction], in Coronary Vessels (PMID 2450258)
- Yohimbine inhibits the reaction [Phenylephrine results in increased vasoconstriction], in Coronary Vessels (PMID 2450258)
- Yohimbine results in decreased vasoconstriction, in Heart, Blood Vessels (PMID 2429111)
- Yohimbine results in increased vasoconstriction, in Splenic Artery (PMID 8925875)
- Hexamethonium inhibits the reaction [Yohimbine results in increased vasodilation], in Femoral Artery (PMID 1675573)
- Yohimbine inhibits the reaction [Adenosine results in increased vasodilation], in Coronary Vessels (PMID 2841874)
- Yohimbine promotes the reaction [Adenosine results in increased vasodilation], in Coronary Vessels (PMID 2841874)
- Yohimbine results in increased vasodilation, in Femoral Artery (PMID 1675573)
